Type: synthetic organic

Targets:
Kir1.1 [KCNJ1] (channel blocker, inhibition, selective; pIC50 8.2; human; PMID 27437080)
Kv11.1 [KCNH2] (channel blocker, inhibition; pIC50 4.7; human; PMID 27437080)

Ligand: MK-7145